Chlorotrianisene
Homo sapiens, Comparative Toxicogenomics Database, MeSH D002741

Chlorotrianisene results in decreased expression of:
- SERPINC1 (PMID 453287)

Interactions in context:
- Chlorotrianisene inhibits the reaction [GSTP1 protein results in increased metabolism of 1-chloro-2,4-dinitrobenzene-glutathione conjugate] (PMID 23769903)
